Pathway figure: Vaccines, Microbiota and Immunonutrition: Food for Thought
Paper: Vaccines, Microbiota and Immunonutrition: Food for Thought. Laura Di Renzo, et al. Vaccines (Basel). 2022 Feb;10(2):294. PMC8874781, F1
Candidate Mus musculus genes, from OCR of the figure and alias matching: Apcs, Ifna, Th, oh

Caption: Immune response in eubiosis condition and in immuno-nutrition. Gut homeostasis is maintained through the cooperation between microbiota and several micronutrients, acting in a synergic and powerful way. Eubiosis is maintained by the specific immuno-nutrition (e.g., Vitamin E, Vitamin D, Vitamin C, Omega-3 Fatty acid as EPA and DHA, Se, Zn, Cu and Nucleotides). On the other hand, gut microbiota in eubiosis condition can cooperate with the immune system to preserve the intestinal barrier integrity. Mucosal APCs and associated lymphoid tissue can promote vaccine response, through antigen response and binding Tregs and B lymphocytes via IL-1 and IFN-α. Tregs, activated also through Vitamin E and D, can block Th17 lymphocytes and the related cytokines storm (i.e., IL-17) and suppress inflammation. At the same time, nucleotides, Se and Vitamin C can stimulate B cells to become plasma cells, and produce antigen-specific antibodies. Inside the B cell, the main intracellular signalling pathway promoted by NF-kB pathway related to inflammation is blocked via RXR/PPAR-γ heterodimer. The intracellular defence system, sustained by ROS, is balanced through SOD1 and GPx activity (with binding of Cu, Zn and Se, respectively). EPA and DHA can prevent the lipid bilayer oxidation in cooperation with Vitamin E. Vitamin D and can promote with RXR the anti-oxidant and anti-inflammation gene expression through the binding on VDREs. Abbreviation: Eicosapentaenoic acid (EPA); Docosahexaenoic acid (DHA); Selenium (Se); Zinc (Zn); Copper (Cu); Antigen presenting macrophages/dendritic cells (APCs); Interleukine-1 (IL-1); interferon alpha (IFN-α); Interleukine-17 (IL-17); Nuclear factor kappa-light-chain-enhancer of activated B cells (NF-kB); Retinoid X receptor (RXR); Peroxisome proliferator-activated receptor (PPAR-γ); Superoxide dismutase 1 (SOD-1); Glutathione Peroxidase (GPx); Vitamin D Responsive Elements (VDREs).
